# GDP-L-Fuc biosynthesis, GDP-Man => GDP-L-Fuc
KEGG module M01016
Type: Pathway module

Reaction steps:
Step 1: GDP-mannose => GDP-4-dehydro-6-deoxy-D-mannose. GDP-mannose <=> GDP-4-dehydro-6-deoxy-D-mannose + H2O (R00888, EC 4.2.1.47); catalysed by GDPmannose 4,6-dehydratase (gmd, GMDS, K01711). Genes: human GMDS; Arabidopsis MUR1, GMD1; E. coli gmd.
Step 2: GDP-4-dehydro-6-deoxy-D-mannose => GDP-L-fucose. GDP-L-fucose + NADP+ <=> GDP-4-dehydro-6-deoxy-D-mannose + NADPH + H+ (R05692, EC 1.1.1.271); catalysed by GDP-L-fucose synthase (TSTA3, fcl, K02377). Genes: human GFUS; Arabidopsis GER2, GER1; E. coli fcl.

Required orthologs, block by block:
Step 1: GDPmannose 4,6-dehydratase (gmd, GMDS, K01711)
Step 2: GDP-L-fucose synthase (TSTA3, fcl, K02377)

Logical definition:
K01711 K02377

Pathways:
- Fructose and mannose metabolism (map00051)
- O-Antigen nucleotide sugar biosynthesis (map00541)
- Metabolic pathways (map01100)
- Biosynthesis of nucleotide sugars (map01250)
